Regulation of nervous system development enabled by tnfaip1 Drer
Organism: Danio rerio
Type: Gene Ontology causal activity model

Activities:
1. activity of tnfaip1 [PMID 37239365]
   is causally upstream of or within regulation of nervous system development [PMID 37239365]

Gene products: tnfaip1